The DUF2490 Putative Beta Barrel Porin (DUF2490) Family (TC 1.B.81)
============================================================

Transporter Classification Database family. Class 1: Channels/Pores; subclass 1.B: β-Barrel Porins. Superfamily: Outer Membrane Pore-forming Protein I (OMPP-I) Superfamily. 18 transport systems.

1.B.81.1.1  DUF 2490 domain protein of 228 aas
Example: DUF2490 porin of Nonlabens dokdonensis [Bacteroidetes]
Protein: L7WDA1 - DUF2490 domain containing protein - Nonlabens dokdonensis (strain DSM 17205 / KCTC 12402 / DSW-6) - 1 TMS

1.B.81.1.2  Putative porin of 230 aas
Example: PP of Pedobacter saltans [Bacteroidetes]
Substrates: molecule
Protein: F0S4R6 - Uncharacterized protein - Pedobacter saltans (strain ATCC 51119 / DSM 12145 / JCM 21818 / LMG 10337 / NBRC 100064 / NCIMB 13643) - 1 TMS

1.B.81.1.3  Putative porin of 221 aas
Example: PP of Spingobium indicum [Proteobacteria]
Substrates: molecule
Protein: I5BGK7 - Uncharacterized protein - Sphingobium indicum B90A - 1 TMS

1.B.81.1.4  Putative porin of 228 aas
Example: PP of Methylobacterium populi [Proteobacteria]
Substrates: molecule
Protein: B1ZI59 - Uncharacterized protein - Methylobacterium populi (strain ATCC BAA-705 / NCIMB 13946 / BJ001) - 1 TMS

1.B.81.1.5  Uncharacterized protein of 253 aas
Example: UP of Owenweeksia hongkongensis
Protein: G8R550 - Uncharacterized protein - Owenweeksia hongkongensis (strain DSM 17368 / JCM 12287 / NRRL B-23963) - 1 TMS

1.B.81.1.6  Uncharacterized protein of 244 aas
Example: UP of Cellulophaga algicola
Protein: E6XE71 - Uncharacterized protein - Cellulophaga algicola (strain DSM 14237 / IC166 / ACAM 630) - 1 TMS

1.B.81.1.7  Uncharacterized protein of 254 aas
Example: UP of Runella slithyformis
Protein: F8EGY7 - Uncharacterized protein - Runella slithyformis (strain ATCC 29530 / DSM 19594 / LMG 11500 / NCIMB 11436 / LSU 4)

1.B.81.1.8  Uncharacterized protein of 244 aas
Example: UP of Haliscomenobacter hydrossis
Protein: F4KUA1 - Uncharacterized protein - Haliscomenobacter hydrossis (strain ATCC 27775 / DSM 1100 / LMG 10767 / O)

1.B.81.1.9  Uncharacterized protein of 222 aas
Example: UP of Legionella oakridgensis
Protein: W0BCC3 - Uncharacterized protein - Legionella oakridgensis ATCC 33761 = DSM 21215 - 1 TMS

1.B.81.1.10  Uncharacterized protein of 238 aas
Example: UP of Chryseobacterium indologenes
Protein: W4TF23 - Uncharacterized protein - Chryseobacterium indologenes NBRC 14944 - 1 TMS

1.B.81.1.11  DUF2940 protein of 220 aas
Example: UP of Nonlabens dokdonensis (Donghaeana dokdonensis)
Protein: L7W843 - DUF2490 domain containing protein - Nonlabens dokdonensis (strain DSM 17205 / KCTC 12402 / DSW-6) - 1 TMS

1.B.81.1.12  Uncharacterized protein of 246 aas
Example: UP of Mariniradius saccharolyticu
Protein: M7XIZ6 - Uncharacterized protein - Mariniradius saccharolyticus AK6 - 1 TMS

1.B.81.1.13  Uncharacterized protein of 219 aas
Example: UP of Fluviicola taffensis
Protein: F2IHT4 - Uncharacterized protein - Fluviicola taffensis (strain DSM 16823 / RW262 / RW262)

1.B.81.1.14  Uncharacterized DUF2490 domain-containing protein of 241 aas
Example: UP of Methylosarcina fibrata
Protein: WP_020562207 - WP_020562207.1 DUF2490 domain-containing protein - Methylosarcina fibrata - 1 TMS

1.B.81.1.15  Uncharacterized protein of 234 aas
Example: UP of Sphingomonas sanxanigenens
Protein: W0A8H9 - Uncharacterized protein - Sphingomonas sanxanigenens DSM 19645 = NX02

1.B.81.1.16  Uncharacterized protein of 350 aas, one N-terminal α-TMS and 12 predicted β-TMSs
Example: UP of Nitrosomonas sp. (strain Is79A3)
Protein: F8GDI1 - Uncharacterized protein - Nitrosomonas sp. (strain Is79A3) - 3 TMS

1.B.81.2.1  Uncharacterized protein of 223 aas
Example: UP of a Chlorobium species
Protein: KER09053 - KER09053.1 hypothetical protein HY22_14055 - Candidatus Thermochlorobacteriaceae bacterium GBChlB - 2 TMS

1.B.81.2.2  Uncharacterized DUF2490 domain-containing protein of 237 aas with one N-terminal α-TMS and 11 predicted β-TMSs.
Example: UP of Bacterium 336/3
Protein: WP_054039809 - WP_054039809.1 DUF2490 domain-containing protein - bacterium 336/3